MNXR170107: (2E,6E)-farnesyl-diphosphate diphosphate-lyase [cyclizing, (-)-alpha-amorphene-forming]

Reaction: diphosphate + (-)-alpha-amorphene = (2E,6E)-farnesyl diphosphate
Mass and charge balanced.
EC numbers: 4.2.3.-; 4.2.3.162 ((-)-alpha-amorphene synthase)

The same reaction in each source database:
- KEGG R11827 ((2E,6E)-farnesyl-diphosphate diphosphate-lyase [cyclizing, (-)-alpha-amorphene-forming]): trans,trans-Farnesyl diphosphate <=> (-)-alpha-Amorphene + Diphosphate
- MetaCyc RXN-18789: (2E,6E)-farnesyl diphosphate => (-)-alpha-amorphene + diphosphate
- Rhea 53640: (2E,6E)-farnesyl diphosphate = (-)-alpha-amorphene + diphosphate
- ModelSEED rxn25025 (RXN-8598.c): Farnesyldiphosphate = PPi + H+ + (+)-alpha-amorphene
